Organism: Homo sapiens
Source: UniProt tissue, tissue

Members (3):
- ADGRB1, LEF1, SPAG1

Category: Normal pancreatic tissue